Fatty acid biosynthesis in Chlorobium luteolum (strain DSM 273 / BCRC 81028 / 2530) (Pelodictyon luteolum)

Class: Lipid metabolism

Member: Acyl carrier protein, gene acpP (Plut_0130), UniProt Q3B6L1
  Location: Cytoplasm
  Function: Carrier of the growing fatty acid chain in fatty acid biosynthesis.
  Evidence for the pathway: by sequence model
Member: Beta-ketoacyl-[acyl-carrier-protein] synthase III, gene fabH (Plut_0133), UniProt Q3B6K8, EC 2.3.1.180
  malonyl-[ACP] + acetyl-CoA + H(+) = 3-oxobutanoyl-[ACP] + CO2 + CoA [RHEA:12080]
  Location: Cytoplasm
  Evidence for the pathway: by sequence model
